Heart contraction enabled by mybpc3 Drer
GO-CAM causal activity model. Organism: Danio rerio.
Gene products: mybpc3

Activities:
1. activity of mybpc3 [PMID 36012114]
   is causally upstream of or within heart morphogenesis [PMID 36012114]
2. activity of mybpc3 [PMID 36012114]
   is causally upstream of or within heart contraction [PMID 36012114]
Other statements:
- heart contraction
- heart morphogenesis
- molecular_function
- mybpc3